# Efungumab (USAN/INN)
KEGG drug D09711

Properties:
- Type: Monoclonal antibody

Efficacy:
- Antifungal

Targets:
- fungal HSP90

Comment:
- Treatment of C. albicans infection

Cross-references:
- CAS: 762260-74-2
- PubChem: 124490451
